Base-Excision Repair, AP Site Formation

Organism: Homo sapiens
Source: Reactome R-HSA-73929; GO: base-excision repair, AP site formation (GO:0006285)

Base excision repair is initiated by DNA glycosylases that hydrolytically cleave the base-deoxyribose glycosyl bond of a damaged nucleotide residue, releasing the damaged base (Lindahl and Wood 1999, Sokhansanj et al. 2002).
Evidence (PubMed): 11937636, 10583946

Part of: Base Excision Repair
Contains the pathways:
- Alkylating DNA damage induced by chemotherapeutic drugs
- Depyrimidination
- NEIL3-mediated resolution of ICLs
- Depurination

Participating genes (sub-pathways included) (43): ACD, H2AB1, H2AC14, H2AC18, H2AC20, H2AC4, H2AC6, H2AC7, H2AJ, H2AX, H2AZ2, H2BC1, H2BC11, H2BC12, H2BC12L, H2BC13, H2BC14, H2BC15, H2BC17, H2BC21, H2BC26, H2BC3, H2BC4, H2BC5, H2BC9, H3-4, H4C1, MBD4, MPG, MUTYH, NEIL1, NEIL2, NEIL3, NTHL1, OGG1, POT1, SMUG1, TDG, TERF1, TERF2, TERF2IP, TINF2, UNG